enviPath rule 2- or 3- substituted Carboxylate > RH + CO2: [H:9][#6:1](-[#6:5]([H])=[#6:6]([H])-[#6:7]=[O:8])-[#6](-[#8-])=O>>[H:9][#6:1]-[#6:5]([H])=[#6:6]([H])-[#6:7]=[O:8]

[H:9][#6:1](-[#6:5]([H])=[#6:6]([H])-[#6:7]=[O:8])-[#6](-[#8-])=O
[H:9][#6:1]-[#6:5]([H])=[#6:6]([H])-[#6:7]=[O:8]